3-hydroxyisoheptadecanoyl-CoA + NADP(+) = 3-oxoisoheptadecanoyl-CoA + NADPH + H(+)
Rhea reaction RHEA:35311

Participants:
- 3-hydroxyisoheptadecanoyl-CoA [3-hydroxyisoheptadecanoyl-CoA(4−)]: CHEBI:71446; formula C38H64N7O18P3S, charge -4; SMILES CC(C)CCCCCCCCCCCC(O)CC(=O)SCCNC(=O)CCNC(=O)[C@H](O)C(C)(C)COP(=O)([O-])OP(=O)([O-])OC[C@H]1O[C@@H](n2cnc3c(N)ncnc32)[C@H](O)[C@@H]1OP(=O)([O-])[O-]
- NADP(+) [NADP(3−)]: CHEBI:58349; formula C21H25N7O17P3, charge -3; SMILES NC(=O)c1ccc[n+]([C@@H]2O[C@H](COP(=O)([O-])OP(=O)([O-])OC[C@H]3O[C@@H](n4cnc5c(N)ncnc54)[C@H](OP(=O)([O-])[O-])[C@@H]3O)[C@@H](O)[C@H]2O)c1
- 3-oxoisoheptadecanoyl-CoA [3-oxoisoheptadecanoyl-CoA(4−)]: CHEBI:71445; formula C38H62N7O18P3S, charge -4; SMILES CC(C)CCCCCCCCCCCC(=O)CC(=O)SCCNC(=O)CCNC(=O)[C@H](O)C(C)(C)COP(=O)([O-])OP(=O)([O-])OC[C@H]1O[C@@H](n2cnc3c(N)ncnc32)[C@H](O)[C@@H]1OP(=O)([O-])[O-]
- NADPH [NADPH(4−)]: CHEBI:57783; formula C21H26N7O17P3, charge -4; SMILES NC(=O)C1=CN([C@@H]2O[C@H](COP(=O)([O-])OP(=O)([O-])OC[C@H]3O[C@@H](n4cnc5c(N)ncnc54)[C@H](OP(=O)([O-])[O-])[C@@H]3O)[C@@H](O)[C@H]2O)C=CC1
- H(+) [hydron]: CHEBI:15378; formula H, charge 1; SMILES [H+]
Reaction SMILES (left to right): CC(C)CCCCCCCCCCCC(O)CC(=O)SCCNC(=O)CCNC(=O)[C@H](O)C(C)(C)COP(=O)([O-])OP(=O)([O-])OC[C@H]1O[C@@H](N2C=NC3=C2N=CN=C3N)[C@H](O)[C@@H]1OP(=O)([O-])[O-].NC(=O)C1=CC=C[N+]([C@@H]2O[C@H](COP(=O)([O-])OP(=O)([O-])OC[C@H]3O[C@@H](N4C=NC5=C4N=CN=C5N)[C@H](OP(=O)([O-])[O-])[C@@H]3O)[C@@H](O)[C@H]2O)=C1>>CC(C)CCCCCCCCCCCC(=O)CC(=O)SCCNC(=O)CCNC(=O)[C@H](O)C(C)(C)COP(=O)([O-])OP(=O)([O-])OC[C@H]1O[C@@H](N2C=NC3=C2N=CN=C3N)[C@H](O)[C@@H]1OP(=O)([O-])[O-].NC(=O)C1=CN([C@@H]2O[C@H](COP(=O)([O-])OP(=O)([O-])OC[C@H]3O[C@@H](N4C=NC5=C4N=CN=C5N)[C@H](OP(=O)([O-])[O-])[C@@H]3O)[C@@H](O)[C@H]2O)C=CC1.[H+]
Status: approved, chemically balanced.
Specific form of: a 3-oxo-fatty acyl-CoA + NADPH + H(+) = a 3-hydroxy-fatty acyl-CoA + NADP(+) (RHEA:33759)
